Phosphatidylinositol 3-kinase regulatory subunit gamma (gene PIK3R3, UniProt O46404, BMDBP01238)

Organism: Bos taurus
Type: enzyme
General function: Replication, recombination and repair
Specific function: Binds to activated (phosphorylated) protein-tyrosine kinases through its SH2 domain and regulates their kinase activity. During insulin stimulation, it also binds to IRS-1.

Associated metabolites:
L-Tyrosine